Caption: A model of the immunopathogenic pathway of FS. Environmental factor(s) trigger the production of nonpathogenic IgG1 and IgG4 antibodies against the EC5 domain of Dsg1. In certain genetically predisposed individuals, intramolecular epitope spreading results in the generation of predominantly IgG4 antibodies, against the EC1 and EC2 domains of Dsg1, that induce disease.
Paper: The Role of Intramolecular Epitope Spreading in the Pathogenesis of Endemic Pemphigus Foliaceus (Fogo Selvagem). Ning Li, et al. J Exp Med. 2003 Jun 2;197(11):1501-1510. PMC2193910, F7
Pathway figure: A model of the immunopathogenic pathway of FS
